DMK-12 (cpd25919) in ModelSEED biochemistry

formula C70H102O2, charge 0, mass 974.0; SMILES CC(C)=CCC/C(C)=C/CC/C(C)=C/CC/C(C)=C/CC/C(C)=C/CC/C(C)=C/CC/C(C)=C/CC/C(C)=C/CC/C(C)=C/CC/C(C)=C/CC/C(C)=C/CC/C(C)=C/CC1=CC(=O)c2ccccc2C1=O; InChIKey VVEVMVLAURRPOG-RVHIBIGXSA-N

Synonyms: 2-demethylmenaquinone-12; demethylmenaquinone-12

MetaCyc CPD-9970

Formed in:
- Acceptor + demethylmenaquinol-12 <=> DMK-12 + Donor-H2 (rxn21455)
Consumed in:
- NADPH + H+ + DMK-12 <=> NADP + demethylmenaquinol-12 (rxn36806, EC 1.6.5.2)
- NADH + H+ + DMK-12 <=> NAD + demethylmenaquinol-12 (rxn36807, EC 1.6.5.2)